MNXR132029: enoyl-[acyl-carrier-protein] reductase (NADPH, Re-specific)

Reaction: S-((2E)-Oct-2-enoyl)-N-acetylcysteamine (MNXM165118) + NADPH (MNXM738702) = S-Octanoyl-N-acetylcysteamine (MNXM165127) + NADP(+) (MNXM5)
Not balanced or not checked.
Compounds:
- S-((2E)-Oct-2-enoyl)-N-acetylcysteamine (MNXM165118; sabiorkM:28799)
- NADPH (MNXM738702; chebi:57783), C21H26N7O17P3, charge -4, SMILES NC(=O)C1=CN([C@@H]2O[C@H](COP(=O)([O-])OP(=O)([O-])OC[C@H]3O[C@@H](N4C=NC5=C4N=CN=C5N)[C@H](OP(=O)([O-])[O-])[C@@H]3O)[C@@H](O)[C@H]2O)C=CC1
- S-Octanoyl-N-acetylcysteamine (MNXM165127; sabiorkM:28800)
- NADP(+) (MNXM5; chebi:58349), C21H25N7O17P3, charge -3, SMILES NC(=O)C1=CC=C[N+]([C@@H]2O[C@H](COP(=O)([O-])OP(=O)([O-])OC[C@H]3O[C@@H](N4C=NC5=C4N=CN=C5N)[C@H](OP(=O)([O-])[O-])[C@@H]3O)[C@@H](O)[C@H]2O)=C1
EC numbers: 1.3.1.39 (enoyl-[acyl-carrier-protein] reductase (NADPH, Re-specific))

The same reaction in each source database:
- SABIO-RK 13414: H+ + NADPH + S-((2E)-Oct-2-enoyl)-N-acetylcysteamine = NADP+ + S-Octanoyl-N-acetylcysteamine
